CNGA1 (Homo sapiens): relations recorded in Comparative Toxicogenomics Database
Gene-to-gene relations here were derived automatically, often by joining two papers through a shared chemical. They need not mean that one gene acts on the other.

CNGA1 is affected by 2,3,7,8-tetrachlorodibenzodioxine [PMID 26159488]; CGP 52608 [PMID 28238834]; O-methyleugenol [PMID 32234424]; aflatoxin B1 [PMID 20106945, 22100608, 27153756]; all-trans-retinoic acid [PMID 21934132, 23724009]; benzo[a]pyrene [PMID 22228805, 27901495, 32234424]; bis(2-chloroethyl) sulfide [PMID 12884408]; bisphenol A [PMID 28505145, 31601247]; cyclosporin A [PMID 20106945]; endosulfan [PMID 26159488]; folic acid [PMID 21867686]; nickel atom [PMID 24768652, 25583101]; paracetamol [PMID 29067470]; progesterone [PMID 18497975]; sodium arsenite [PMID 29301061]; valproic acid [PMID 25979313, 29154799].
CNGA1 is in a complex with RORA.